Organism: Homo sapiens

Ligands in cell-cell communication lists:
1. CCL17 (C-C motif chemokine 17): listed by Ramilowski 2015, iTALK; literature supported; cytokine
2. CCL2 (C-C motif chemokine 2): listed by Ramilowski 2015, iTALK; literature supported; cytokine
3. CCL5 (C-C motif chemokine 5): listed by Ramilowski 2015, iTALK; literature supported; cytokine
4. CCL7 (C-C motif chemokine 7): listed by Ramilowski 2015, iTALK; literature supported; cytokine
5. CCL8 (C-C motif chemokine 8): listed by Ramilowski 2015, iTALK; literature supported; cytokine
6. CXCL1 (Growth-regulated alpha protein): listed by Ramilowski 2015, iTALK; literature supported; cytokine
7. CXCL5 (C-X-C motif chemokine 5): listed by Ramilowski 2015, iTALK; literature supported; cytokine
8. IL8: listed by Ramilowski 2015, iTALK; literature supported; cytokine
9. PPBP (Platelet basic protein): listed by Ramilowski 2015, iTALK; putative; cytokine

Receptor: DARC